Reaction: phytanoyl-CoA(4-) + 2-oxoglutarate + 4 H(+) + O2 = 2-Hydroxyphytanoyl-CoA + CO2 + succinate
Mass and charge balanced.
Compounds:
- phytanoyl-CoA(4-) (MNXM1104764; vmhM:phytcoa), C41H70N7O17P3S, charge -4, SMILES CC(C)CCC[C@@H](C)CCC[C@@H](C)CCC[C@H](C)CC(=O)SCCN=C([O-])CCN=C([O-])[C@H](O)C(C)(C)COP(=O)(O)OP(=O)(O)OC[C@H]1O[C@@H](N2C=NC3=C(N)N=CN=C32)[C@H](O)[C@@H]1OP(=O)([O-])[O-]
- 2-oxoglutarate (MNXM1368744; chebi:16810), C5H4O5, charge -2, SMILES O=C([O-])CCC(=O)C(=O)[O-]
- H(+) (MNXM1; mnx:PROTON), H, charge 1, SMILES [H+]
- O2 (MNXM735438; chebi:15379), O2, charge 0, SMILES O=O
- 2-Hydroxyphytanoyl-CoA (MNXM1104772; keggC:C07343), C41H74N7O18P3S, charge 0, SMILES CC(C)CCC[C@@H](C)CCC[C@@H](C)CCC[C@H](C)C(O)C(=O)SCCNC(=O)CCNC(=O)[C@H](O)C(C)(C)COP(=O)(O)OP(=O)(O)OC[C@H]1O[C@@H](N2C=NC3=C2N=CN=C3N)[C@H](O)[C@@H]1OP(=O)(O)O
- CO2 (MNXM13; chebi:16526), CO2, charge 0, SMILES O=C=O
- succinate (MNXM25; chebi:30031), C4H4O4, charge -2, SMILES O=C([O-])CCC(=O)[O-]

The same reaction in each source database:
- BiGG: CO2 CO2 + 2-Hydroxyphytanoyl-CoA + Succinate = 2-Oxoglutarate + O2 O2 + Phytanoyl-CoA(4-)
- KEGG: Phytanoyl-CoA + 2-Oxoglutarate + Oxygen <=> 2-Hydroxyphytanoyl-CoA + Succinate + CO2
- MetaCyc: phytanoyl-CoA + 2-oxoglutarate + dioxygen => 2-hydroxyphytanoyl-CoA + succinate + CO2
- Rhea: phytanoyl-CoA + 2-oxoglutarate + O2 = 2-hydroxyphytanoyl-CoA + succinate + CO2
- ModelSEED: O2 + 2-Oxoglutarate + Phytanoyl-CoA = CO2 + Succinate + 2-Hydroxyphytanoyl-CoA
- VMH: O2 + 2-Oxoglutarate + phytanoyl-CoA(4-) => Carbon dioxide + 2-hydroxyphytanoyl-CoA(4-) + Succinate
- VMH: O2 + 2-Oxoglutarate + 3(S)-phytanoyl-CoA => Carbon dioxide + Succinate + 3(S)-2-hydroxyphytanoyl-CoA

Names: Phytanoyl-CoA dioxygenase, peroxisomal; phytanoyl-CoA,2-oxoglutarate:oxygen oxidoreductase (2-hydroxylating); phytanoyl-CoA, 2-oxoglutarate:oxygen oxidoreductase (2-hydroxylating); (2-hydroxylating); R05722; phytanoyl-CoA dioxygenase; phytanoyl-CoA hydroxylase; phytanoyl-CoA, 2-oxoglutarate:oxygen oxidoreductase
EC numbers: 1.14.11.18 (phytanoyl-CoA dioxygenase)
Source identifiers: BiGG PHYHx, KEGG R05722, MetaCyc 1.14.11.18-RXN, Rhea 16065, ModelSEED rxn03988, VMH PHYHx, VMH RE3066X
MetaNetX MNXR188667
